trans,polycis-polyprenyl diphosphate synthase [(2Z,6E)-farnesyl diphosphate specific]
Rhea reaction RHEA:27614

Enzyme classification: EC 2.5.1.88, trans,polycis-polyprenyl diphosphate synthase [(2Z,6E)-farnesyl diphosphate specific]
Equation: (2Z,6E)-farnesyl diphosphate + 10 isopentenyl diphosphate = di-trans,deca-cis-tridecaprenyl diphosphate + 10 diphosphate
Participants:
- (2Z,6E)-farnesyl diphosphate [2-cis,6-trans-farnesyl diphosphate(3−)]: CHEBI:162247; formula C15H25O7P2, charge -3; SMILES CC(C)=CCC/C(C)=C/CC/C(C)=C\COP(=O)([O-])OP(=O)([O-])[O-]
- 10 x isopentenyl diphosphate [isopentenyl diphosphate(3−)]: CHEBI:128769; formula C5H9O7P2, charge -3; SMILES C=C(C)CCOP(=O)([O-])OP(=O)([O-])[O-]
- di-trans,deca-cis-tridecaprenyl diphosphate [ditrans,polycis-tridecaprenyl diphosphate(3−)]: CHEBI:60385; formula C65H105O7P2, charge -3; SMILES CC(C)=CCC/C(C)=C/CC/C(C)=C/CC/C(C)=C\CC/C(C)=C\CC/C(C)=C\CC/C(C)=C\CC/C(C)=C\CC/C(C)=C\CC/C(C)=C\CC/C(C)=C\CC/C(C)=C\CC/C(C)=C\COP(=O)([O-])OP(=O)([O-])[O-]
- 10 x diphosphate [diphosphate(3−)]: CHEBI:33019; formula HO7P2, charge -3; SMILES O=P([O-])([O-])OP(=O)([O-])O
Reaction SMILES (left to right): CC(C)=CCC/C(C)=C/CC/C(C)=C\COP(=O)([O-])OP(=O)([O-])[O-].C=C(C)CCOP(=O)([O-])OP(=O)([O-])[O-].C=C(C)CCOP(=O)([O-])OP(=O)([O-])[O-].C=C(C)CCOP(=O)([O-])OP(=O)([O-])[O-].C=C(C)CCOP(=O)([O-])OP(=O)([O-])[O-].C=C(C)CCOP(=O)([O-])OP(=O)([O-])[O-].C=C(C)CCOP(=O)([O-])OP(=O)([O-])[O-].C=C(C)CCOP(=O)([O-])OP(=O)([O-])[O-].C=C(C)CCOP(=O)([O-])OP(=O)([O-])[O-].C=C(C)CCOP(=O)([O-])OP(=O)([O-])[O-].C=C(C)CCOP(=O)([O-])OP(=O)([O-])[O-]>>CC(C)=CCC/C(C)=C/CC/C(C)=C/CC/C(C)=C\CC/C(C)=C\CC/C(C)=C\CC/C(C)=C\CC/C(C)=C\CC/C(C)=C\CC/C(C)=C\CC/C(C)=C\CC/C(C)=C\CC/C(C)=C\COP(=O)([O-])OP(=O)([O-])[O-].O=P([O-])([O-])OP(=O)([O-])O.O=P([O-])([O-])OP(=O)([O-])O.O=P([O-])([O-])OP(=O)([O-])O.O=P([O-])([O-])OP(=O)([O-])O.O=P([O-])([O-])OP(=O)([O-])O.O=P([O-])([O-])OP(=O)([O-])O.O=P([O-])([O-])OP(=O)([O-])O.O=P([O-])([O-])OP(=O)([O-])O.O=P([O-])([O-])OP(=O)([O-])O.O=P([O-])([O-])OP(=O)([O-])O
Status: approved, chemically balanced.

Enzymes curated in Swiss-Prot (1 proteins, 1 organisms):
- Thermobifida fusca (strain YX): Tfu_0853, Trans,polycis-polyprenyl diphosphate synthase ((2Z,6E)-farnesyl diphosphate specific) (Q47RM6; experimental; PMID:19447338)

Literature: PMID:19447338
